BCK2 (SGD:S000000969)
Organism: Saccharomyces cerevisiae S288C
Type: Gene Ontology causal activity model

Annotated activities:
- BCK2 acts in G1/S transition of mitotic cell cycle [genetic interaction: PMID 12518319]
- BCK2 acts in positive regulation of gene expression [mutant phenotype: PMID 19158491]
- BCK2 has no recorded molecular function [no data found: GO_REF:0000015]
- BCK2 acts in regulation of cell cycle [mutant phenotype: PMID 7891677]
Other statements:
- BCK2 (located in cytoplasm) [high throughput direct assay: PMID 14562095]
- BCK2 (located in nucleus) [high throughput direct assay: PMID 14562095]